# Itga5
Organism: Mus musculus
Protein name: Integrin alpha-5

Ligands in cell-cell communication lists:
- Adam17 (Disintegrin and metalloproteinase domain-containing protein 17): listed by Cain 2020, CellTalkDB, ConnectomeDB2025, LIANA mouse consensus, NicheNet v1, OmniPath ligrecextra, Skelly 2018; inferred from the human pair; stimulation; PMID 30455686, 14970227
- Angpt1 (Angiopoietin-1): listed by Cain 2020, CellTalkDB, ConnectomeDB2025, LIANA mouse consensus, NicheNet v1, OmniPath ligrecextra, Skelly 2018; inferred from the human pair; predicted; PMID 30185785, 15781448
- Fn1 (Fibronectin): listed by Cain 2020, CellTalkDB, ConnectomeDB2025, Ding 2016, NicheNet v1, OmniPath ligrecextra, Skelly 2018; inferred from the human pair; stimulation; PMID 29274284, 36812915, 9211865, 1694173, 1532572, 16457822, 22451694, 9117344, 33961781, 11801679, 11423542, 10772816, 7681433, 19738201, 6325925, 23154389, 26456826, 27033701, 24658351, 25237190, 20643357, 18480047, 17158881, 17015452, 33962943
- Adam15 (Disintegrin and metalloproteinase domain-containing protein 15): listed by Cain 2020, ConnectomeDB2025, LIANA mouse consensus, NicheNet v1, OmniPath ligrecextra, Skelly 2018; inferred from the human pair; stimulation; PMID 9914169, 9516430
- Angptl3 (Angiopoietin-related protein 3): listed by Cain 2020, CellTalkDB, LIANA mouse consensus, OmniPath ligrecextra, Skelly 2018, Yuzwa 2016; PMID 11877390
- Ccn2 (CCN family member 2): listed by Cain 2020, CellTalkDB, ConnectomeDB2025, OmniPath ligrecextra, Skelly 2018, Yuzwa 2016; inferred from the human pair; PMID 18167060, 16457822
- Vtn (Vitronectin): listed by Cain 2020, ConnectomeDB2025, LIANA mouse consensus, NicheNet v1, OmniPath ligrecextra, Skelly 2018; inferred from the human pair; stimulation; PMID 11331280, 23154389
- Adam23 (Disintegrin and metalloproteinase domain-containing protein 23): listed by Cain 2020, LIANA mouse consensus, NicheNet v1, OmniPath ligrecextra, Skelly 2018; stimulation; PMID 10749942
- Col18a1 (Collagen alpha-1(XVIII) chain): listed by Cain 2020, ConnectomeDB2025, LIANA mouse consensus, NicheNet v1, Skelly 2018; inferred from the human pair; PMID 11158588, 12682293
- Col1a1 (Collagen alpha-1(I) chain): listed by Cain 2020, LIANA mouse consensus, NicheNet v1, OmniPath ligrecextra, Skelly 2018; predicted; stimulation; PMID 1693626, 16189514
- Fbn1 (Fibrillin-1): listed by Cain 2020, ConnectomeDB2025, LIANA mouse consensus, OmniPath ligrecextra, Skelly 2018; inferred from the human pair; PMID 12807887, 20686071
- Fga (Fibrinogen alpha chain): listed by Cain 2020, CellTalkDB, LIANA mouse consensus, OmniPath ligrecextra, Skelly 2018; PMID 31861892, 15031111, 11011154
- Fgb (Fibrinogen beta chain): listed by Cain 2020, CellTalkDB, LIANA mouse consensus, OmniPath ligrecextra, Skelly 2018; PMID 15031111
- Fgg (Fibrinogen gamma chain): listed by Cain 2020, CellTalkDB, LIANA mouse consensus, OmniPath ligrecextra, Skelly 2018; PMID 15031111
- L1cam (Neural cell adhesion molecule L1): listed by Cain 2020, CellTalkDB, ConnectomeDB2025, NicheNet v1, Skelly 2018; inferred from the human pair; predicted; PMID 8557754, 10871287, 9396761
- Tnc (Tenascin): listed by Cain 2020, LIANA mouse consensus, NicheNet v1, OmniPath ligrecextra, Skelly 2018; predicted; stimulation; PMID 9314546
- Plau (Urokinase-type plasminogen activator): listed by Cain 2020, LIANA mouse consensus, OmniPath ligrecextra, Skelly 2018; PMID 32196115
- Angpt2 (Angiopoietin-2): listed by CellTalkDB, ConnectomeDB2025, NicheNet v1; inferred from the human pair; predicted; PMID 25237190, 16424009
- Ccn1 (CCN family member 1): listed by Cain 2020, OmniPath ligrecextra, Skelly 2018; stimulation; PMID 9446626
- Cd40lg (CD40 ligand): listed by ConnectomeDB2025, NicheNet v1, Yuzwa 2016; inferred from the human pair; predicted; PMID 22461623, 33571526
- Cxcl12 (Stromal cell-derived factor 1): listed by CellTalkDB, ConnectomeDB2025, LIANA mouse consensus; inferred from the human pair; PMID 29301984
- Sgpp1 (Sphingosine-1-phosphate phosphatase 1): listed by Cain 2020, Ding 2016, Yuzwa 2016
- Spp1 (Osteopontin): listed by ConnectomeDB2025, NicheNet v1, Skelly 2018; inferred from the human pair; predicted; PMID 39721032
- Comp (Cartilage oligomeric matrix protein): listed by LIANA mouse consensus, NicheNet v1; predicted
- Mia (Melanoma-derived growth regulatory protein): listed by ConnectomeDB2025, LIANA mouse consensus; inferred from the human pair; PMID 16517605
- Spon2 (Spondin-2): listed by ConnectomeDB2025, LIANA mouse consensus; PMID 16917498, 29440144
- Aggf1 (Angiogenic factor with G patch and FHA domains 1): listed by ConnectomeDB2025; inferred from the human pair; PMID 34551592
- Angptl2 (Angiopoietin-related protein 2): listed by ConnectomeDB2025; PMID 29074299
- Angptl4 (Angiopoietin-related protein 4): listed by ConnectomeDB2025; inferred from the human pair; PMID 21841165
- B7ZCD3: listed by OmniPath ligrecextra; PMID 10871287
- Calr (Calreticulin): listed by NicheNet v1; predicted
- Ccn3 (CCN family member 3): listed by ConnectomeDB2025; inferred from the human pair; PMID 12695522
- Ccn4 (CCN family member 4): listed by ConnectomeDB2025; PMID 29330021
- Col4a3 (Collagen alpha-3(IV) chain): listed by ConnectomeDB2025; inferred from the human pair; PMID 12682293
- Ctgf: listed by NicheNet v1; predicted
- Cyr61: listed by NicheNet v1
- D3Z4N2: listed by OmniPath ligrecextra; stimulation; PMID 16713569, 7592829, 39721032
- D3Z556: listed by OmniPath ligrecextra; stimulation; PMID 12682293, 11158588
- F2 (Prothrombin): listed by Yuzwa 2016
- Il1b (Interleukin-1 beta): listed by ConnectomeDB2025; inferred from the human pair; PMID 29030430
- Itgb1 (Integrin beta-1): listed by NicheNet v1; predicted
- Mmp9 (Matrix metalloproteinase-9): listed by NicheNet v1; predicted
- Pecam1 (Platelet endothelial cell adhesion molecule): listed by NicheNet v1; predicted
- Pla2g2a (Phospholipase A2, membrane associated): listed by ConnectomeDB2025; inferred from the human pair; PMID 25398877
- Plxna1 (Plexin-A1): listed by Yuzwa 2016
- Postn (Periostin): listed by CellTalkDB; PMID 12235007
- Reln (Reelin): listed by CellTalkDB; PMID 23083738
- Tgm2 (Protein-glutamine gamma-glutamyltransferase 2): listed by ConnectomeDB2025; inferred from the human pair; PMID 10816592
- Thbs1 (Thrombospondin-1): listed by CellTalkDB; PMID 11102749
- Thbs4 (Thrombospondin-4): listed by ConnectomeDB2025; inferred from the human pair; PMID 32567740
- Thy1 (Thy-1 membrane glycoprotein): listed by ConnectomeDB2025; inferred from the human pair; PMID 25216363
- Vcam1 (Vascular cell adhesion protein 1): listed by NicheNet v1; predicted
- Vegfd (Vascular endothelial growth factor D): listed by OmniPath ligrecextra; PMID 32196115